RHEA:13681: DNA (cytosine-5-)-methyltransferase

Enzyme classification: EC 2.1.1.37, DNA (cytosine-5-)-methyltransferase
Equation: a 2'-deoxycytidine in DNA + S-adenosyl-L-methionine = a 5-methyl-2'-deoxycytidine in DNA + S-adenosyl-L-homocysteine + H(+)
Left side:
- a 2'-deoxycytidine in DNA: GENERIC:11369; reactive part dCMP residue (CHEBI:85452)
- S-adenosyl-L-methionine [S-adenosyl-L-methionine zwitterion]: CHEBI:59789; formula C15H23N6O5S, charge 1; SMILES C[S+](CC[C@H]([NH3+])C(=O)[O-])C[C@H]1O[C@@H](n2cnc3c(N)ncnc32)[C@H](O)[C@@H]1O
Right side:
- a 5-methyl-2'-deoxycytidine in DNA: GENERIC:11370; reactive part 5-methyl dCMP residue (CHEBI:85454)
- S-adenosyl-L-homocysteine [S-adenosyl-L-homocysteine zwitterion]: CHEBI:57856; formula C14H20N6O5S, charge 0; SMILES Nc1ncnc2c1ncn2[C@@H]1O[C@H](CSCC[C@H]([NH3+])C(=O)[O-])[C@@H](O)[C@H]1O
- H(+) [hydron]: CHEBI:15378; formula H, charge 1; SMILES [H+]
Reaction SMILES (left to right): *O[C@H]1C[C@H](N2C=CC(N)=NC2=O)O[C@@H]1COP(*)(=O)[O-].C[S+](CC[C@H]([NH3+])C(=O)[O-])C[C@H]1O[C@@H](N2C=NC3=C2N=CN=C3N)[C@H](O)[C@@H]1O>>*O[C@H]1C[C@H](N2C=C(C)C(N)=NC2=O)O[C@@H]1COP(*)(=O)[O-].NC1=NC=NC2=C1N=CN2[C@@H]1O[C@H](CSCC[C@H]([NH3+])C(=O)[O-])[C@@H](O)[C@H]1O.[H+]
Status: approved, chemically balanced.
Gene Ontology function: GO:0003886 DNA (cytosine-5-)-methyltransferase activity
Cross-references: EcoCyc DNA-CYTOSINE-5--METHYLTRANSFERASE-RXN; MetaCyc DNA-CYTOSINE-5--METHYLTRANSFERASE-RXN; KEGG R00380

Enzymes curated in Swiss-Prot (109 proteins, 61 organisms):
- Aeropyrum pernix (strain ATCC 700893 / DSM 11879 / JCM 9820 / NBRC 100138 / K1): APE_0872.1, DNA (cytosine-5-)-methyltransferase M.ApeKI (Q9YDP3; physiological direction left-to-right; experimental; PMID:34585946)
- Avibacterium volantium (Pasteurella volantium): hgaIAM, Type II methyltransferase M1.HgaI (P25282; experimental; PMID:1856224); hgaIBM, Type II methyltransferase M2.HgaI (P25283; experimental; PMID:1856224)
- Bacillus paralicheniformis (strain ATCC 9945a / NCIMB 11709 / CD-2): drmMII, Type II methyltransferase M.Bpa9945I (P0DW08; physiological direction left-to-right; experimental; PMID:29085076)
- Bacillus subtilis: hsdRM, Type II methyltransferase M.BsuRI (P06530; by sequence model); hsdFM, Type II methyltransferase M.BsuFI (P17044; experimental; PMID:2108858)
- Brevibacterium epidermidis: bepIM, Type II methyltransferase M.BepI (P10283; experimental; PMID:2784204)
- Dictyostelium discoideum (Social amoeba): dnmA, DNA (cytosine-5)-methyltransferase (Q54JH6; experimental; PMID:16282589, PMID:16400165)
- Escherichia coli: ecoRIIM, Type II methyltransferase M.EcoRII (P05101; curator inference; PMID:3029675); eco47IIM, Type II methyltransferase M.Eco47II (P50196; by sequence model); eco29kIM, Type II methyltransferase M.Eco29kI (Q59380; experimental; PMID:17604705, PMID:9524260)
- Haemophilus aegyptius: haeIIM, Type II methyltransferase M.HaeII (O30868; by sequence model); haeIIIM, Type II methyltransferase M.HaeIII (P20589; experimental; PMID:1932026)
- Haemophilus parahaemolyticus: hhaIM, Type II methyltransferase M.HhaI (P05102; experimental; PMID:7899082); hphIAM, Type II methyltransferase M1.HphI (P50192; by sequence model)
- Herpetosiphon aurantiacus (Herpetosiphon giganteus): hgiDIM, Type II methyltransferase M.HgiDI (P24600; by sequence model); hgiBIM, Type II methyltransferase M.HgiBI (P25262; by sequence model); hgiCIM, Type II methyltransferase M.HgiCI (P25263; experimental; PMID:1662609); hgiCIIM, Type II methyltransferase M.HgiCII (P25264; by sequence model); hgiDIIM, Type II methylase M.HgiDII (P25265; by sequence model); hgiEIM, Type II methylase M.HgiEI (P25266; by sequence model); hgiGIM, Type II methyltransferase M.HgiGI (P25267; by sequence model)
- Homo sapiens (Human): DNMT1, DNA (cytosine-5)-methyltransferase 1 (P26358; experimental; PMID:21745816, PMID:26070743); DNMT3B, DNA (cytosine-5)-methyltransferase 3B (Q9UBC3; physiological direction left-to-right; experimental; PMID:10647011, PMID:20838592, PMID:32083663); DNMT3A, DNA (cytosine-5)-methyltransferase 3A (Q9Y6K1; physiological direction left-to-right; experimental; PMID:12138111, PMID:20838592, PMID:29414941)
- Limnospira platensis (strain NIES-39 / UTEX 3086 / IAM M-135) (Arthrospira platensis): aplIM, Type II methyltransferase M.AplI (D4ZX35; experimental; PMID:23563565)
- Marchantia polymorpha (Common liverwort) (Marchantia aquatica): DNMT3B, DNA (cytosine-5)-methyltransferase 3B (A0A2R6WFZ0; physiological direction left-to-right; experimental; PMID:40209706); CMTA, DNA (cytosine-5)-methyltransferase A (A0A2R6WSY8; physiological direction left-to-right; experimental; PMID:40209706)
- Methanothermobacter thermautotrophicus (Methanobacterium thermoformicicum): mthTIM, Type II methyltransferase M.MthTI (P29567; experimental; PMID:1512204)
- Mus musculus (Mouse): Dnmt3a, DNA (cytosine-5)-methyltransferase 3A (O88508; physiological direction left-to-right; experimental; PMID:11399089, PMID:11522819, PMID:12897133, PMID:27768276, PMID:31485078, PMID:9662389); Dnmt3b, DNA (cytosine-5)-methyltransferase 3B (O88509; physiological direction left-to-right; experimental; PMID:11522819, PMID:12897133, PMID:27768276); Dnmt3c, DNA (cytosine-5)-methyltransferase 3C (P0DOY1; experimental; PMID:27856912, PMID:39098534); Dnmt1, DNA (cytosine-5)-methyltransferase 1 (P13864; experimental; PMID:11399088, PMID:17893328, PMID:22323818)
- Spiroplasma monobiae (strain ATCC 33825 / MQ-1): sssIM, Orphan methyltransferase M.SssI (P15840; experimental; PMID:2181400)
- Spodoptera frugiperda (Fall armyworm): TRDMT1, tRNA (cytosine(38)-C(5))-methyltransferase (A0A2H1VE33; experimental; PMID:23103599)
- Staphylococcus aureus: sau3AIM, Type II methyltransferase M.Sau3AI (P16668; by sequence model); sau96IM, Type II methyltransferase M.Sau96I (P23737; experimental; PMID:2204026)
- Acetobacter pasteurianus (Acetobacter turbidans): apaLIM, Type II methyltransferase M.ApaLI (O52702)
- Aneurinibacillus aneurinilyticus (Bacillus aneurinolyticus): banIM, Type II methyltransferase M.BanI (P19888; by sequence model)
- Arabidopsis thaliana (Mouse-ear cress): MET4, DNA (cytosine-5)-methyltransferase 4 (O23273; by sequence model); CMT1, Putative DNA (cytosine-5)-methyltransferase CMT1 (O49139); DMT1, DNA (cytosine-5)-methyltransferase 1 (P34881; by sequence model); CMT2, DNA (cytosine-5)-methyltransferase CMT2 (Q94F87); CMT3, DNA (cytosine-5)-methyltransferase CMT3 (Q94F88; by sequence model); DRM1, DNA (cytosine-5)-methyltransferase DRM1 (Q9LXE5; by sequence model); MET2, DNA (cytosine-5)-methyltransferase 2 (Q9M0S8; by sequence model); DRM2, DNA (cytosine-5)-methyltransferase DRM2 (Q9M548; by sequence model); MET3, DNA (cytosine-5)-methyltransferase 3 (Q9T0I1; by sequence model)
- Bacillus phage SPR (Bacteriophage SPR): Orphan methyltransferase M.SPRI (P00476; by sequence model)
- Bacillus phage SPbeta (Bacillus phage SPBc2) (Bacteriophage SP-beta): mtbP, Orphan methyltransferase M.SPBetaI (P09389; by sequence model)
- Bacillus phage phi3T (Bacteriophage phi-3T): mtbP, Orphan methyltransferase M.Phi3TI (P68586; by sequence model)
- Bacillus phage rho11s (Bacteriophage rho-11s): Orphan methyltransferase M.Rho11sI (P09915; by sequence model)
- Bacillus sp. (strain RFL6): bsp6IM, Type II methyltransferase M.Bsp6I (P43420; by sequence model)
- Bacillus subtilis (strain 168): ydiP, Type II methyltransferase M2.BsuMI (O34680; by sequence model); ydiO, Type II methyltransferase M1.BsuMI (O34939); mtbP, Putative type II methyltransferase M.BsuMIIP (P68585; by sequence model)
- Bos taurus (Bovine): DNMT1, DNA (cytosine-5)-methyltransferase 1 (Q24K09; by sequence model)
- Brevibacillus brevis (Bacillus brevis): bbvIM, Type II methyltransferase M.BbvI (P34905; by sequence model)
- Cellulosimicrobium cellulans (Arthrobacter luteus): aluIM, Type II methyltransferase M.AluI (P31974; by sequence model)
- Dactylococcopsis salina (Myxobaktron salinum): dsaVm, Type II methyltransferase M.DsaV (P50185; by sequence model)
- Desulfomicrobium norvegicum (strain DSM 1741 / NCIMB 8310) (Desulfovibrio baculatus (strain Norway 4)) (Desulfovibrio desulfuricans (strain Norway 4)): ddeIM, Type II methyltransferase M.DdeI (P05302; curator inference; PMID:2823226)
- Escherichia coli (strain K12): dcm, DNA-cytosine methyltransferase (P0AED9; by sequence model)
- Escherichia coli O157:H7: dcm, DNA-cytosine methyltransferase (P0AEE0; by sequence model)
- Frog virus 3 (isolate Goorha) (FV-3): FV3-083R, Probable DNA (cytosine-5)-methyltransferase (Q67472; by sequence model)
- Fusobacterium nucleatum: fnuDIM, Type II methyltransferase M.FnuDI (P34906; by sequence model)
- Gallus gallus (Chicken): DNMT3A, DNA (cytosine-5)-methyltransferase 3A (Q4W5Z4; physiological direction left-to-right; by similarity); DNMT1, DNA (cytosine-5)-methyltransferase 1 (Q92072; by sequence model)
- Haemophilus influenzae (strain ATCC 51907 / DSM 11121 / KW20 / Rd): hindVM, Type II methyltransferase M.HindV (P45000; by sequence model)
- Haemophilus parainfluenzae: hpaIIM, Type II methyltransferase M.HpaII (P15446; by sequence model)
- Lactococcus lactis subsp. cremoris (Streptococcus cremoris): scrFIAM, Type II methyltransferase M1.ScrFI (P34877; by sequence model); scrFIBM, Type II methyltransferase M2.ScrFI (P34878; by sequence model)
- Lentzea aerocolonigenes (Lechevalieria aerocolonigenes) (Saccharothrix aerocolonigenes): naeIM, Type II methyltransferase M.NaeI (P50188; by sequence model)
- Lysinibacillus sphaericus (Bacillus sphaericus): bspRIM, Type II methyltransferase M.BspRI (P13906; by sequence model)
- Methanocaldococcus jannaschii (strain ATCC 43067 / DSM 2661 / JAL-1 / JCM 10045 / NBRC 100440) (Methanococcus jannaschii): MJ0563, Putative type II methyltransferase M.MJ0563P (Q57983); MJ1200, Putative type II methyltransferase M.MjaORF1200P (Q58600)
- Moraxella sp: mspIM, Type II methyltransferase M.MspI (P11408; by sequence model)
- Neisseria gonorrhoeae: ngoPIIM, Type II methyltransferase M.NgoPII (P08455; by sequence model); ngoMIVM, Type II methyltransferase M.NgoMIV (P31033; by sequence model); ngoBIM, Type II methyltransferase M.NgoBI (Q59603; by sequence model); ngoBVM, Type II methyltransferase M.NgoBV (Q59605; by sequence model); ngoFVIIM, Type II methyltransferase M.NgoFVII (Q59606; by sequence model)
- Neisseria lactamica: nlaXM, Type II methyltransferase M.NlaX (P24581; by sequence model); nlaIVM, Type II methyltransferase M.NlaIV (P50182; by sequence model)
- Neisseria meningitidis serogroup C: nmeDIMP, Type II methyltransferase M.NmeDI (Q9RLM4)
- Oceanobacillus iheyensis (strain DSM 14371 / CIP 107618 / JCM 11309 / KCTC 3954 / HTE831): OB3336, Putative type II methyltransferase M.OihORF3336P (Q8EL95)
- Oryza sativa subsp. japonica (Rice): CMT1, DNA (cytosine-5)-methyltransferase CMT1 (A0A0P0VUY4; curator inference); MET1B, DNA (cytosine-5)-methyltransferase 1B (B1Q3J6; by sequence model); CMT3, DNA (cytosine-5)-methyltransferase CMT3 (C0SQ89; curator inference); DRM2, DNA (cytosine-5)-methyltransferase DRM2 (Q10SU5; by sequence model); DRM1A, DNA (cytosine-5)-methyltransferase DRM1A (Q2RBJ4; by sequence model); CMT2, DNA (cytosine-5)-methyltransferase CMT2 (Q5KQL9; curator inference); MET1A, DNA (cytosine-5)-methyltransferase 1A (Q7Y1I7; by sequence model)
- Paracentrotus lividus (Common sea urchin): DNMT, DNA (cytosine-5)-methyltransferase PliMCI (Q27746; by sequence model)
- Paramecium bursaria Chlorella virus IL3A (PBCV-IL3A): CVIJIM, Type II methyltransferase M.CviJI (P36216; by sequence model)
- Picosynechococcus sp. (strain ATCC 27264 / PCC 7002 / PR-6) (Agmenellum quadruplicatum): aquIMA, Type II methyltransferase M.AquIA (P34882; by sequence model); aquIMB, Type II methyltransferase M.AquIB (P34883)
- Psychrobacter sp. (strain TA137): pspPIM, Type II methyltransferase M.PspPI (O33481; by sequence model)
- Rattus norvegicus (Rat): Dnmt3a, DNA (cytosine-5)-methyltransferase 3A (Q1LZ53; physiological direction left-to-right; by similarity); Dnmt1, DNA (cytosine-5)-methyltransferase 1 (Q9Z330; by sequence model)
- Salmonella infantis: sinIM, Type II methyltransferase M.SinI (P09795; by sequence model)
- Shigella sonnei: ssoIIM, Type II methyltransferase M.SsoII (P34879; by sequence model)
- Streptomyces achromogenes: sacIM, Type II methyltransferase M.SacI (O31073)
- Thalassovita gelatinovora (Thalassobius gelatinovorus): ageIM, Type II methyltransferase M.AgeI (P94147; by sequence model)
- Xanthomonas oryzae pv. oryzae (strain KACC10331 / KXO85): xorIIM, Type II methyltransferase M.XorII (P52311; by sequence model)
- Xenopus laevis (African clawed frog): dnmt1.S, DNA (cytosine-5)-methyltransferase 1.S (B1WBA5; by sequence model); dnmt1.L, DNA (cytosine-5)-methyltransferase 1.L (P79922; by sequence model)
- Zea mays (Maize): DMT105, DNA (cytosine-5)-methyltransferase 3 (Q8LPU5; by sequence model); ZMET5, DNA (cytosine-5)-methyltransferase 2 (Q9ARI6; by sequence model); MET2A, DNA (cytosine-5)-methyltransferase 1 (Q9AXT8; by sequence model)

Literature: PMID:16357870, PMID:18754681
